GLO1 (SGD:S000004463)
Organism: Saccharomyces cerevisiae S288C
Type: Gene Ontology causal activity model

Annotated activities:
- GLO1 has lactoylglutathione lyase activity [mutant phenotype: PMID 8824231]
- GLO1 acts in methylglyoxal catabolic process [direct assay: PMID 8824231]
- GLO1 acts in glutathione metabolic process [mutant phenotype: PMID 8824231]
- GLO1 has zinc ion binding [automatically integrated combinatorial: PMID 30358795]
Other statements:
- GLO1 (located in cytoplasm) [high throughput direct assay: PMID 14562095]
- GLO1 (located in nucleus) [high throughput direct assay: PMID 14562095]